Immune Response
Overview of the Immune Response. David D. Chaplin. J Allergy Clin Immunol. ;125(2 Suppl 2):S3-23. PMC2923430, Figure 9

Three pathways lead to activation of complement. The Classical Pathway is initiated by complexes of IgM, IgG1, or IgG3 with antigens. This activates proteolysis of C1 that cleaves C4 and C2 to form the classical pathway C3 convertase. The Mannose Lectin Pathway is activated by interaction of mannan-containing microbes with MBL, which activates MASP-1 and MASP-2 to cleave C4 and C2, again forming a C3 convertase. The Alternative Pathway is initiated by interactions between microbial antigens and inhibitory complement regulatory proteins. This permits autoactivation of the pathway in which C3 interacts with factor B and factor D to generate the alternative pathway C3 convertase. These convertases all cleave C3 to generate the anaphylatoxic C3a fragment and depositing C3b on the activating microbial particle or immune complex. This opsonizes the particle for phagocytosis and initiates the activation of the membrane attack complex. The C5a fragment that is proteolytically released from C5 also is a highly anaphylatoxic molecule that induces intense local inflammation.

Candidate Homo sapiens genes, from OCR of the figure and alias matching: C3, MASP1, C2, C5, C6, C7, C9
